Organism: Homo sapiens

Steps in order:

(1) p-S90-BMAL1:p-T451,T461-CLOCK and coactivators bind the NR1D1 (REV-ERBA) gene
2 p-S90-BMAL1:p-T451,T461-CLOCK + CREBBP + NR1D1 gene + KMT2A → p-S90-BMAL1:p-T451,T461-CLOCK:CBP:MLL1:NR1D1 gene
Compartment: nucleoplasm
Phosphorylated BMAL1:CLOCK heterodimers bind multiple E-boxes in the promoter of the NR1D1 (REV-ERBA) gene (inferred from mouse homologs, also inferred from rat homologs in Triqueneaux et al. 2004). The BMAL1:CLOCK heterodimers recruit the histone methyltransferase KMT2A and the histone acetyltransferase CREBBP (inferred from mouse homologs).
Where:
  p-S90-BMAL1:p-T451,T461-CLOCK = complex of p-S90-BMAL1, p-T451,T461-CLOCK
  p-S90-BMAL1: with O-phospho-L-serine at 90
  p-T451,T461-CLOCK: with O-phospho-L-threonine at 451, O-phospho-L-threonine at 461
  p-S90-BMAL1:p-T451,T461-CLOCK:CBP:MLL1:NR1D1 gene = complex of 2 p-S90-BMAL1:p-T451,T461-CLOCK, CREBBP, NR1D1 gene, KMT2A
PMID: 15591021
Follows, from another pathway: p-S90-BMAL1:p-T451,T461-CLOCK translocates from the cytosol to the nucleus
Next: step 2
Leads on, in another pathway, to: p-T451,T461-CLOCK is phosphorylated on serines-440,441,446; NRID1 gene produces NRID1

(2) Phosphorylated BMAL1:CLOCK positively regulates expression of NR1D1 (REV-ERBA)
NR1D1 gene → NR1D1
Compartment: nucleoplasm
Activated by: p-S90-BMAL1:p-T451,T461-CLOCK:CBP:MLL1:NR1D1 gene (active unit: p-S90-BMAL1:p-T451,T461-CLOCK)
Phosphorylated BMAL1:CLOCK heterodimers bound to the promoter of the NR1D1 (REV-ERBA) gene and coactivated by PPARGC1A (PGC-1alpha) activate transcription, resulting in a circadian rhythm of expression in suprachiasmatic nucleus, liver, and kidney that peaks at mid-day in mice (inferred from mouse homologs, and inferred from rat in Triqueneaux et al. 2004). Transcription of the NR1D1 gene occurs on the opposite strand of the ERBA gene (Lazar et al.1990).
Oscillation of NR1D1 expression is also observed in cultured cells in response to serum shock (inferred from mouse cells). In the human brain, expression of NR1D1 peaks in the early morning, before the peak of PER1 expression (Li et al. 2013) and earlier than the peak of expression of mouse Nr1d1.
NR1D1 acts as a heme sensor that represses transcription of genes in response to heme and time of day (reviewed in Yin et al. 2010). Notably NR1D1:heme represses transcription of PPARG1CA, a positive regulator of heme biosynthesis, thus maintaining heme homeostasis (Wu et al. 2009). NR1D1:heme also regulates transcription of INSIG1 and INSIG2 (inferred from mouse homologs in Martelot et al. 2009), sterol sensors that interact with SREBF1 (SREBP1), an activator of sterol biosynthesis. NR1D1 is a component of the secondary loop of the circadian clock which regulates expression of BMAL1, CLOCK, and NPAS2 (reviewed in Cox and Takahashi 2019).
PMID: 1971514, 31557726, 23671070, 15591021, 20414452, 19721697, 19710360

(3) p-S90-BMAL1:p-T451,T461-CLOCK,p-NPAS2 and coactivators bind the PER2 gene
p-S90-BMAL1:p-T451,T461-CLOCK,p-NPAS2 + CREBBP + PER2 gene + KMT2A → p-S90-BMAL1:p-T451,T461-CLOCK,p-NPAS2:CREBBP:KMT2A:PER2 gene
Compartment: nucleoplasm
A dimer of phosphorylated BMAL1:CLOCK (ARNTL:CLOCK) heterodimers bind adjacent E-boxes (EE element, E1E2 element) in the promoter of the PER2 gene (inferred from mouse homologs) and recruit the histone acetyltransferase CREBBP (CBP) and the histone methyltransferase KMT2A (MLL1) to activate transcription (inferred from mouse homologs). Large scale chromatin immunoprecipitation also indicates that BMAL:CLOCK binds additional sites in the PER2 promoter (inferred from mouse homologs). NPAS2 can heterodimerize with BMAL1 in place of CLOCK, and the BMAL1:NPAS2 heterodimer binds E-boxes and regulates PER2 expression (inferred from mouse homologs).
Where:
  p-S90-BMAL1:p-T451,T461-CLOCK,p-NPAS2 = complex of p-S90-BMAL1, p-T451,T461-CLOCK,p-NPAS2
  p-T451,T461-CLOCK,p-NPAS2 = any of p-T451,T461-CLOCK, p-NPAS2
  p-NPAS2: with O-phospho-L-threonine
  p-S90-BMAL1:p-T451,T461-CLOCK,p-NPAS2:CREBBP:KMT2A:PER2 gene = complex of p-S90-BMAL1:p-T451,T461-CLOCK,p-NPAS2, CREBBP, KMT2A, PER2 gene
Follows, from another pathway: p-S90-BMAL1:p-T451,T461-CLOCK translocates from the cytosol to the nucleus
Next: step 4
Leads on, in another pathway, to: p-T451,T461-CLOCK is phosphorylated on serines-440,441,446

(4) Phosphorylated BMAL1:CLOCK,NPAS2 and coactivators positively regulate expression of Period-2 (PER2)
PER2 gene [nucleoplasm] → PER2 [cytosol]
Activated by: p-S90-BMAL1:p-T451,T461-CLOCK,p-NPAS2:CREBBP:KMT2A:PER2 gene [nucleoplasm] (active unit: p-S90-BMAL1:p-T451,T461-CLOCK,p-NPAS2)
Phosphorylated BMAL1:CLOCK (ARNTL:CLOCK) heterodimers bound to E-box sequences in the promoter of PER2 drive transcription (inferred from mouse homologs). Accumulation of PER2 mRNA begins about 4 hours after phosphorylated BMAL1:CLOCK binds and peaks in the late afternoon of the circadian cycle, significantly later than the peak of PER1 expression (Li et al. 2013, and inferred from mouse homologs). NPAS2 can heterodimerize with BMAL1 and the BMAL1:NPAS2 heterodimer binds E-boxes and regulates PER2 expression (inferred from mouse homologs).
PMID: 23671070
Leads on, in another pathway, to: CDK5 phosphorylates PER2 on serine-396

(5) p-90-BMAL1:p-T451,T461-CLOCK and coactivators bind the DBP gene
3 p-S90-BMAL1:p-T451,T461-CLOCK + DBP gene + CREBBP + KMT2A → p-S90-BMAL1:p-T451,T461-CLOCK:CREBBP:KMT2A:DBP gene
Compartment: nucleoplasm
Phosphorylated BMAL1:CLOCK binds an E-box located in the promoter and two E-boxes located in introns of the DBP gene (inferred from mouse homologs). BMAL1:CLOCK at the DBP promoter is highly unstable and inhibition of its proteolysis causes inhibition of its transcription activation activity, suggesting that BMAL1:CLOCK may be a "kamikaze" transcription factor (inferred from mouse homologs). Phosphorylated BMAL1:CLOCK recruits the histone methyltransferase KMT2A (MLL1) and the histone acetyltransferase CREBBP through an interaction between KMT2A and CLOCK (inferred from mouse homologs in Katada and Sassone-Corsi 2010) and an interaction between BMAL1 and CREBBP (inferred from mouse homologs Garg et al. 2019).
Where:
  p-S90-BMAL1:p-T451,T461-CLOCK:CREBBP:KMT2A:DBP gene = complex of 3 p-S90-BMAL1:p-T451,T461-CLOCK, DBP gene, CREBBP, KMT2A
Follows, from another pathway: p-S90-BMAL1:p-T451,T461-CLOCK translocates from the cytosol to the nucleus
Next: step 6

(6) Phosphorylated BMAL1:CLOCK and coactivators positively regulate expression of DBP
DBP gene → DBP(1-325)
Compartment: nucleoplasm
Activated by: p-S90-BMAL1:p-T451,T461-CLOCK:CREBBP:KMT2A:DBP gene (active unit: p-S90-BMAL1:p-T451,T461-CLOCK)
Phosphorylated BMAL1:CLOCK binds E-boxes in the promoter of the DBP gene and activates transcription (inferred from mouse homologs). DBP protein then binds D-boxes in promoters of circadian genes such as PER1 and enhances transcription (inferred from mouse homologs). DBP is expressed in a circadian rhythm in the suprachiasmatic nucleus (inferred from mouse homologs). Levels of DBP mRNA are highest in the morning (inferred from mouse homologs).

(7) p-S90-BMAL1:p-T451,T461-CLOCK,p-NPAS2 and coactivators bind the PER1 gene
4 p-S90-BMAL1:p-T451,T461-CLOCK,p-NPAS2 + CREBBP + PER1 gene + KMT2A → p-S90-BMAL1:p-T451,T461-CLOCK,p-NPAS2:CREBBP:KMT2A:PER1 gene
Compartment: nucleoplasm
A dimer of the phosphorylated BMAL1:CLOCK heterodimer binds adjacent E-boxes (EE element, E1E2 element) in the promoter of the PER1 gene (inferred from mouse homologs). Phosphorylated BMAL1:CLOCK also binds three or four other sites in the PER1 promoter (inferred from mouse homologs). Phosphorylated BMAL1:CLOCK recruits the histone acetyltransferase CREBBP and the histone methyltransferase KMT2A (MLL1) (inferred from the Bmal1:Clock complex at the Per2 promoter in Katada and Sassone-Corsi 2010). CREBBP interacts with BMAL1 and KMT2A interacts with CLOCK (inferred from mouse homologs). KMT2A forms MLL1 complexes with other factors but it is unknown which of these factors are present in the complex with BMAL1:CLOCK. NPAS2 can dimerize with BMAL1 in place of CLOCK and the BMAL1:NPAS2 heterodimer binds E-boxes and regulates expression of PER1 (inferred from mouse homologs).
Where:
  p-S90-BMAL1:p-T451,T461-CLOCK,p-NPAS2:CREBBP:KMT2A:PER1 gene = complex of 4 p-S90-BMAL1:p-T451,T461-CLOCK,p-NPAS2, CREBBP, PER1 gene, KMT2A
PMID: 21113167
Follows, from another pathway: p-S90-BMAL1:p-T451,T461-CLOCK translocates from the cytosol to the nucleus
Next: step 8
Leads on, in another pathway, to: p-T451,T461-CLOCK is phosphorylated on serines-440,441,446

(8) Phosphorylated BMAL1:CLOCK,NPAS2 and coactivators positively regulate expression of Period-1 (PER1)
PER1 gene [nucleoplasm] → PER1 [cytosol]
Activated by: RBM4:PER1 mRNA [cytosol] | p-CREB:CRTC1:PER1 gene [nucleoplasm] | p-S90-BMAL1:p-T451,T461-CLOCK,p-NPAS2:CREBBP:KMT2A:PER1 gene [nucleoplasm] (active unit: p-S90-BMAL1:p-T451,T461-CLOCK,p-NPAS2)
Negative regulators: DEC1 dimer [nucleoplasm] | CREM:PER1 gene [nucleoplasm] | p-S-BMAL1:p-S-CLOCK:CIPC [nucleoplasm] (active unit: CIPC) | SIK1 [nucleoplasm]
Phosphorylated BMAL1:CLOCK heterodimers bound to four (inferred from mouse homologs) or five (Hida et al. 2000) E-boxes in the PER1 promoter additively transactivate transcription (Hida et al. 2000). Expression of PER1 in cell culture is inducible by serum and oscillates in a circadian rhythm (Miyazaki et al. 2004). In the suprachiasmatic nucleus (inferred from mice) and other regions of the brain (Li et al. 2013), expression of PER1 peaks early in the day (Li et al. 2013). NPAS2 can heterodimerize with BMAL1 in place of CLOCK and the heterodimer activates expression of PER1 (inferred from mouse homologs).
As inferred from mouse homologs, the ICER isoform of CREM ( binds cAMP-responsive elements in the PER1 promoter and represses transcription of PER1 (Zmrzljak et al. 2013). Other isoforms of CREM may also repress PER1.
As inferred from mouse homologs, RBM4 (hLARK) binds the 3' UTR of PER1 mRNA and increases production of PER1 protein probably by enhancing translation (Kojima et al. 2007).
DEC1 (BHLHE40) negatively regulates transcription of PER1 by binding an E-box element in the PER1 promoter and interacting with the transcription factor Sp1 (inferred from mouse homologs in Li et al. 2004).
In the nucleus, CIPC binds CLOCK in the CLOCK:BMAL1 complex (inferred from mouse homologs in Zhao et al. 2007), enhances phosphorylation of CLOCK (inferred from mouse homologs in Yoshitane et al. 2009), and represses transcriptional activation of the PER1 gene by CLOCK:BMAL1 (inferred from mouse homologs in Zhao et al. 2007, Qu et al. 2015).
Where:
  DEC1 dimer = complex of 2 BHLHE40
  CREM:PER1 gene = complex of CREM, PER1 gene
  p-S-BMAL1:p-S-CLOCK:CIPC = complex of p-ARNTL (BMAL1), CIPC, p-CLOCK
  p-ARNTL (BMAL1): with O-phospho-L-serine
  p-CLOCK: with O-phospho-L-serine
  RBM4:PER1 mRNA = complex of PER1 mRNA, RBM4
  p-CREB:CRTC1:PER1 gene = complex of CRTC1, 2 p-S133-CREB1, PER1 gene
  p-S133-CREB1: with O-phospho-L-serine at 133
PMID: 14750904, 10857746, 25862660, 19414601, 23671070, 15193144, 17310242, 17994337
Leads on, in another pathway, to: Formation of CRY:PER:Kinase complex

(9) p-S90-BMAL1:p-T451,T461-CLOCK binds the RORA gene
p-S90-BMAL1:p-T451,T461-CLOCK + RORA gene → p-S90-BMAL1:p-T451,T461-CLOCK:RORA gene
Compartment: nucleoplasm
Phosphorylated BMAL1:CLOCK heterodimers bind E-box DNA sequences in the isoform-specific promoters of the RORA (RORalpha) gene and enhance transcription (inferred from mouse homologs). RORA, in turn, activates expression of BMAL1 and CLOCK, forming the secondary loop of the circadian clock (reviewed in Cox and Takahashi 2019). RORA also regulates hundreds of other genes, including genes involved in lipid and steroid metabolism (reviewed in Lee et al. 2021).
Where:
  p-S90-BMAL1:p-T451,T461-CLOCK:RORA gene = complex of p-S90-BMAL1:p-T451,T461-CLOCK, RORA gene
PMID: 31557726, 34588606
Follows, from another pathway: p-S90-BMAL1:p-T451,T461-CLOCK translocates from the cytosol to the nucleus
Next: step 10
Leads on, in another pathway, to: p-T451,T461-CLOCK is phosphorylated on serines-440,441,446

(10) Phosphorylated BMAL1:CLOCK positively regulates expression of RORA
RORA gene → RORA
Compartment: nucleoplasm
Activated by: p-S90-BMAL1:p-T451,T461-CLOCK:RORA gene (active unit: p-S90-BMAL1:p-T451,T461-CLOCK)
In mice, Clock is required for normal expression of the Rora gene (Sato et al 2004) therefore the Bmal1:Clock heterodimer appears to regulate Rora. Expression of RORA oscillates in a circadian rhythm and peaks during the day in the suprachiasmatic nucleus (inferred from mice).
Leads on, in another pathway, to: RORA,B,C, EP300, PPARGC1A, NRIP1 bind BMAL1 (ARNTL) gene; RORA,C and coactivators bind the CLOCK gene; RORA and EP300 bind the Carnitine O-palmitoyltransferase 1 (CPT1A) gene; RORA and EP300 bind the SREBF1 (SREBP1) gene; RORA,C and coactivators bind the NR1D1 (REV-ERBA) gene

(11) p-S90-BMAL1:p-T451,T461-CLOCK and coactivators bind the RORC gene
p-S90-BMAL1:p-T451,T461-CLOCK + RORC gene + CREBBP + KMT2A → p-S90-BMAL1:p-T451,T461-CLOCK:CREBBP:KMT2A:RORC gene
Compartment: nucleoplasm
A phosphorylated BMAL1:CLOCK heterodimer binds a site near the RORC gene and recruits the histone acetyltransferase CREBBP and the histone methyltransferase KMT2A (inferred from mouse homologs).
Where:
  p-S90-BMAL1:p-T451,T461-CLOCK:CREBBP:KMT2A:RORC gene = complex of p-S90-BMAL1:p-T451,T461-CLOCK, RORC gene, CREBBP, KMT2A
Follows, from another pathway: p-S90-BMAL1:p-T451,T461-CLOCK translocates from the cytosol to the nucleus
Next: step 12

(12) Phosphorylated BMAL1:CLOCK and coactivators positively regulate expression of RORC
RORC gene → RORC
Compartment: nucleoplasm
Activated by: p-S90-BMAL1:p-T451,T461-CLOCK:CREBBP:KMT2A:RORC gene (active unit: p-S90-BMAL1:p-T451,T461-CLOCK)
BMAL1:CLOCK binds one site in the RORC gene and enhances expression of RORC (inferred from mouse homologs). Binding of BMAL1:CLOCK precedes accumulation of pre-mRNA by several hours, therefore additional levels of regulation may exist (inferred from mouse homologs). In mice, expression of the Rorgamma isoform shows circadian oscillation while expression of the Rorgammat isoform is independent of the circadian clock (Mongrain et al. 2008).
PMID: 19076641
Leads on, in another pathway, to: RORA,C and coactivators bind the CLOCK gene

(13) p-S90-BMAL1:p-T451,T461-CLOCK and coactivators bind the CRY2 gene
2 p-S90-BMAL1:p-T451,T461-CLOCK + CRY2 gene + CREBBP + KMT2A → p-S90-BMAL1:p-T451,T461-CLOCK:CBP:MLL1:CRY2 gene
Compartment: nucleoplasm
Phosphoryated BMAL1:CLOCK heterodimers bind two E-boxes in the CRY2 promoter and recruit the histone methyltransferase KMT2A (MLL1) and the histone acetyltransferase CREBBP (CBP) (inferred from mouse homologs). KMT2A interacts with CLOCK and CREBBP interacts with BMAL1 (inferred from mouse homologs). KMT2A is part of larger MLL1 complexes, however the binding of other components of the MLL1 complexes has not been demonstrated.
Where:
  p-S90-BMAL1:p-T451,T461-CLOCK:CBP:MLL1:CRY2 gene = complex of 2 p-S90-BMAL1:p-T451,T461-CLOCK, CRY2 gene, CREBBP, KMT2A
Follows, from another pathway: p-S90-BMAL1:p-T451,T461-CLOCK translocates from the cytosol to the nucleus
Next: step 14
Leads on, in another pathway, to: p-T451,T461-CLOCK is phosphorylated on serines-440,441,446

(14) Phosphorylated BMAL1:CLOCK and coactivators positively regulate expression of Cryptochrome-2 (CRY2)
CRY2 gene [nucleoplasm] → CRY2 [cytosol]
Activated by: p-S90-BMAL1:p-T451,T461-CLOCK:CBP:MLL1:CRY2 gene [nucleoplasm] (active unit: p-S90-BMAL1:p-T451,T461-CLOCK)
Phosphorylated BMAL1:CLOCK and the histone acetyltransferase CREBBP (CBP) bind the promoter of the CRY2 gene (inferred from mouse homologs) and activate transcription. CRY2 is expressed rhythmically in some tissues but without periodicity in other tissues and shows some cell-type specificity (inferred from mouse homologs). Expression of CRY2 is weak in the suprachiasmatic nucleus and is rhythmic in liver and kidney, but not in spleen, thymus, testis, or blood (inferred from mouse homologs).
Leads on, in another pathway, to: Formation of CRY:PER:Kinase complex

(15) p-S90-BMAL1:p-T451,T461-CLOCK,p-NPAS2 and coactivators bind the CRY1 gene
2 p-S90-BMAL1:p-T451,T461-CLOCK,p-NPAS2 + CRY1 gene + KMT2A → p-S90-BMAL1:p-T451,T461-CLOCK,p-S-NPAS2:KMT2A:CRY1 gene
Compartment: nucleoplasm
After entering the nucleus from the cytosol, p-S97-BMAL1:p-T451,T461-CLOCK heterodimers bind two E-boxes in the promoter of the CRY1 gene (inferred from mouse homologs). KMT2A (MLL1) associates with CLOCK and is found at E-box promoter elements (inferred from mouse homologs). KMT2A is a component of MLL1 histone acetyltransferase complexes, however, the association of other components of the MLL1 complex with CLOCK has not been demonstrated. The histone acetyltransferase CREBBP interacts with BMAL1 (inferred from mouse homologs), however, the presence of CREBBP or EP300 at the CRY1 promoter was not detected (inferred from mouse homologs). CRY1 is a repressor of transcription activation by the p-S97-BMAL1:p-T451,T461-CLOCK heterodimer and its expression thereby initiates the negative phase of the circadian cycle. NPAS2 acts redundantly with CLOCK to form heterodimers with BMAL1 and regulate CRY1 expression (inferred from mouse homologs).
Where:
  p-S90-BMAL1:p-T451,T461-CLOCK,p-S-NPAS2:KMT2A:CRY1 gene = complex of 2 p-S90-BMAL1:p-T451,T461-CLOCK,p-NPAS2, CRY1 gene, KMT2A
Follows, from another pathway: p-S90-BMAL1:p-T451,T461-CLOCK translocates from the cytosol to the nucleus
Next: step 16
Leads on, in another pathway, to: p-T451,T461-CLOCK is phosphorylated on serines-440,441,446

(16) Phosphorylated BMAL1:CLOCK,NPAS2 and coactivators positively regulate expression of Cryptochrome-1 (CRY1)
CRY1 gene [nucleoplasm] → CRY1 [cytosol]
Activated by: p-S90-BMAL1:p-T451,T461-CLOCK,p-S-NPAS2:KMT2A:CRY1 gene [nucleoplasm] (active unit: p-S90-BMAL1:p-T451,T461-CLOCK,p-NPAS2)
Phosphorylated BMAL1:CLOCK bound to an E-box in the CRY1 promoter recruits the histone acetyltransferase CREBBP and the histone methyltransferase KMT2A and enhance transcription of CRY1 (Nakamura et al. 2008, and inferred from mouse homologs). CRY1 is expressed in a circadian rhythm in all tissues tested (inferred from mouse homologs). NPAS2 acts redundantly with CLOCK to form heterodimers with BMAL1 and regulate CRY1 expression (inferred from mouse homologs).
PMID: 18317514
Follows, from another pathway: p-S90-BMAL1:p-T451,T461-CLOCK translocates from the cytosol to the nucleus
Leads on, in another pathway, to: Formation of CRY:PER:Kinase complex

(17) p-S90-BMAL1:p-T451,T461-CLOCK and coactivators bind the PER3 gene
3 p-S90-BMAL1:p-T451,T461-CLOCK + CREBBP + PER3 gene + KMT2A → p-S90-ARNTL:p-T451,T461-CLOCK:CBP:MLL1:PER3 gene
Compartment: nucleoplasm
A dimer of phosphorylated BMAL1:CLOCK heterodimers binds adjacent E-boxes in the PER3 promoter (Matsumura and Akashi 2017, and inferred from mouse homologs). Phosphorylated BMAL1:CLOCK also binds one additional site in the promoter (Matsumura and Akashi 2017). Phosphorylated BMAL1:CLOCK recruits the histone acetyltransferase CREBBP (CBP) and the histone methyltransferase KMT2A (MLL1) (inferred from mouse homologs), and activates transcription.
Where:
  p-S90-ARNTL:p-T451,T461-CLOCK:CBP:MLL1:PER3 gene = complex of 3 p-S90-BMAL1:p-T451,T461-CLOCK, CREBBP, PER3 gene, KMT2A
PMID: 28821614
Follows, from another pathway: p-S90-BMAL1:p-T451,T461-CLOCK translocates from the cytosol to the nucleus
Next: step 18
Leads on, in another pathway, to: p-T451,T461-CLOCK is phosphorylated on serines-440,441,446

(18) Phosphorylated BMAL1:CLOCK and coactivators positively regulate expression of Period-3 (PER3)
PER3 gene [nucleoplasm] → PER3 [cytosol]
Activated by: TFEB [nucleoplasm] | p-S90-ARNTL:p-T451,T461-CLOCK:CBP:MLL1:PER3 gene [nucleoplasm] (active unit: p-S90-BMAL1:p-T451,T461-CLOCK)
Phosphorylated BMAL1:CLOCK bound to the promoter of PER3 activates transcription (Matsumura and Akashi 2017). Expression of PER3 oscillates in a circadian rhythm in the suprachiasmatic nucleus, but, unlike PER1 and PER2, expression is not induced by light during the night (Li et al. 2013, and inferred from mouse homologs). Expression of PER3 peaks around mid-day, after the peak of PER1 expression and before the peak of PER2 expression (Li et al. 2013).
PMID: 23671070, 28821614
Leads on, in another pathway, to: Formation of CRY:PER:Kinase complex

Genes (22): BHLHE40, BMAL1, CIPC, CLOCK, CREB1, CREBBP, CREM, CRTC1, CRY1, CRY2, DBP, KMT2A, NPAS2, NR1D1, PER1, PER2, PER3, RBM4, RORA, RORC, SIK1, TFEB

These steps make up the pathway: Phosphorylated BMAL1:CLOCK (ARNTL:CLOCK) activates expression of core clock genes
Reactome R-HSA-9931510

Part of: Circadian clock

After translocation into the nucleus, the phosphorylated BMAL1:CLOCK heterodimer and, by inference, the BMAL1:NPAS2 heterodimer activate transcription by binding E-box elements (consensus: CANNTG) in the promoters of more than 2000 target genes (inferred from mouse homologs in Hatanaka et al. 2010, Guillaume et al. 2011) and recruiting coactivators such as CREB-binding protein (CREBBP) (inferred from mouse homologs in Garg et al. 2019), the histone methylase KMT2A (MLL1) and, presumably, components of the MLL1 complex (inferred from mouse homologs in Katada and Sassone-Corsi 2010). Transcriptional activation by BMAL1:CLOCK occurs during the day, thus genes regulated by BMAL1:CLOCK are diurnally expressed.
Among the thousands of genes activated by BMAL1:CLOCK are the Cryptochrome genes (CRY1, CRY2) and the Period genes (PER1, PER2, PER3) that encode proteins that repress BMAL1:CLOCK activity, forming the primary loop of the circadian clock (reviewed in Cox and Takahashi 2019). BMAL1:CLOCK also activates the expression of Retinoid-related orphan receptor genes RORA, RORB, and RORC and the heme-binding nuclear receptor gene NR1D1 (REV-ERBA) that bind the same ROR responsive elements (RRE, RORE) in the promoters of the BMAL1, CLOCK, and NPAS2 genes. RORA, RORB, RORC activate expression; NR1D1 represses expression. The reciprocal regulation of BMAL1:CLOCK and RORA, RORB, RORC, NR1D1 forms the secondary loop of the circadian clock.
PMID: 31557726, 21364973, 20937769, 21113167, 31515273